JAK (Janus kinase)
Signalling relations curated in SPIKE. Organism: Homo sapiens.

Family with members: TYK2, JAK1, JAK2, JAK3
Upstream: SOCS inhibits (-) JAK by physical interaction [Murray 2007, PMID 17312100]
Upstream: PTPN6 inhibits (-) JAK. Extracted automatically from Kegg XML filespath:hsa04630
Downstream: JAK activates (+) STAT1-STAT2 by phosphorylation, acting on STAT1 [Decker 2005, PMID 16110316]
Downstream: JAK regulates (effect not stated) STAT by phosphorylation. Extracted automatically from Kegg XML filespath:hsa04630 [Kim 2007, PMID 17085014]
Downstream: JAK regulates (effect not stated) PTPN11 by phosphorylation. Extracted automatically from Kegg XML filespath:hsa04630
Downstream: JAK activates (+) STAT3 by phosphorylation [Liu 2006, PMID 17008315]
Downstream: JAK activates (+) STAT by phosphorylation [Clevenger 2004, PMID 15509516]